Hibernating South American marsupial, Dromiciops gliroides, displays torpor-sensitive microRNA expression patterns
The hibernating South American marsupial, Dromiciops gliroides, displays torpor-sensitive microRNA expression patterns. Hanane Hadj-Moussa, et al. Sci Rep. 2016;6:24627. PMC4835794, Figure 2

This figure illustrates which genes are predicted to be upregulated during torpor (grey boxes) and their putative miRNA regulators (red bars indicate decreased miRNA expression during torpor) within the context of a simplified Akt/mTOR signalling pathway. Genes in white boxes were not predicted targets of the 35 suppressed miRNAs in liver.

Possible Homo sapiens genes, matched automatically to the figure's text: TNF, IGF1, IRS1, MAPK1, DDIT4, STK11, PTEN, STRADA, TSC1, CAB39, PRKAA2, TSC2, AKT3, RHEB, EIF4B, RPS6KB2, HIF1A, ULK2
